GAL (Homo sapiens): relations recorded in Comparative Toxicogenomics Database
Gene-to-gene relations here were derived automatically, often by joining two papers through a shared chemical. They need not mean that one gene acts on the other.

GAL has its expression controlled by ESR1 [PMID 18310284]; ESR2 [PMID 18310284]; NFATC4 [PMID 34192554]; NOG [PMID 27188386]; PPARA [PMID 19710929]; TGFB1 [PMID 30165855].
GAL is affected by (-)-epigallocatechin 3-gallate [PMID 22079256]; 17alpha-ethynylestradiol [PMID 17351261, 18936297]; 17beta-estradiol [PMID 15598610, 16202921, 19619570, 22574217, 30165855, 31614463 and 1 more]; 2,3,7,8-tetrachlorodibenzodioxine [PMID 19619570, 21998131]; 2-palmitoylglycerol [PMID 37199045]; Copper [PMID 20971185]; Delta(9)-tetrahydrocannabinol [PMID 17618662, 18454173, 34436576]; FR900359 [PMID 37730182]; Manganese [PMID 17175027]; Meclizine [PMID 12388792]; Methazolamide [PMID 12388792]; N-methyl-4-phenylpyridinium [PMID 24810058]; Resveratrol [PMID 23557933]; T-2 toxin [PMID 31863870, 36695871]; Urolithin A [PMID 32179165]; Verapamil [PMID 12388792]; aflatoxin B1 [PMID 27153756]; aldehyde [PMID 25014914]; all-trans-retinoic acid [PMID 23830798, 33167477]; aristolochic acid A [PMID 33212167]; benzo[a]pyrene [PMID 27901495]; benzo[a]pyrene diol epoxide I [PMID 19150397]; bis(2-chloroethyl) sulfide [PMID 28818580]; butanal [PMID 26079696]; cadmium atom [PMID 21120746].
GAL is affected by calcitriol [PMID 21592394]; chromium(6+) [PMID 30690063]; cosmetic [PMID 33325755]; coumestrol [PMID 18310284]; cyclosporin A [PMID 27989131]; dorsomorphin [PMID 27188386]; doxorubicin [PMID 30031762]; entinostat [PMID 26272509, 27188386]; ethanol [PMID 23378141, 34192554]; flame retardant [PMID 33325755]; folic acid [PMID 23378141]; hydrogen peroxide [PMID 20044591]; isotretinoin [PMID 20436886]; lead(0) [PMID 19921347]; manganese(II) chloride [PMID 17175027]; megestrol [PMID 12388792]; menadione [PMID 20044591]; mercury dibromide [PMID 26272509, 27188386]; methamphetamine [PMID 25290377]; methylisothiazolinone [PMID 31629900]; methylmercury chloride [PMID 34089799]; nickel atom [PMID 20682304, 24768652]; nickel sulfate [PMID 22714537]; ochratoxin A [PMID 28286205]; p-chloromercuribenzoic acid [PMID 26272509, 27188386].
GAL is affected by pentanal [PMID 26079696]; perfluorooctanoic acid [PMID 33325755]; phenylmercury acetate [PMID 26272509, 27188386]; phytoestrogen [PMID 33325755]; pirinixic acid [PMID 19710929]; plasticiser [PMID 33325755]; potassium chromate [PMID 22079256, 22714537]; propanal [PMID 26079696]; raloxifene hydrochloride [PMID 16202921]; rotenone [PMID 29955902]; silicon dioxide [PMID 23806026, 25895662]; silver molecular entity [PMID 32447489]; sodium arsenite [PMID 25879800, 28589171]; sodium dodecyl sulfate [PMID 31734321]; sulindac [PMID 12388792]; tamoxifen [PMID 15590111]; testosterone [PMID 21592394]; thapsigargin [PMID 22378314]; tributylstannane [PMID 36319700]; triclosan [PMID 30510588]; tunicamycin [PMID 22378314]; valproic acid [PMID 23179753, 25979313, 28001369, 29154799, 34779009]; vorinostat [PMID 27188386].